hsa-miR-518c-5p
Homo sapiens, miRTarBase

Content: experimentally tested microRNA to target interactions; genes are those of the organism named

Weak evidence from HITS-CLIP, PMID 19536157 (7):
- SNX8 (sorting nexin 8)
- SEPTIN4 (septin 4)
- F9 (coagulation factor IX)
- PDE1B (phosphodiesterase 1B)
- LMTK2 (lemur tail kinase 2)
- GYS1 (glycogen synthase 1)
- LSM10 (LSM10, U7 small nuclear RNA associated)

Weak evidence from HITS-CLIP, PMID 21572407 (1):
- TMEM184B (transmembrane protein 184B)

Weak evidence from HITS-CLIP, PMID 23313552 (4):
P4HB, CNKSR3, HNRNPA1, HNRNPA1L2

Weak evidence from HITS-CLIP, PMID 23824327 (21):
GDE1, TBL2, THBS2, C1R, SYNRG, RESF1, ZNF621, R3HDM2, SLC27A4, SSBP2, ZFP62, PDE3A, FAM216B, MED18, NCBP3, CCDC71L, KLHL23, FBXL16, MAGEB4, TRIM65, EPHB3

Weak evidence from HITS-CLIP, PMID 27418678 (2):
- SEZ6 (seizure related 6 homolog)
- IGDCC3 (immunoglobulin superfamily DCC subclass member 3)

Weak evidence from HITS-CLIP, PMID 28735896 (1):
ANXA6

Weak evidence from PAR-CLIP, PMID 20371350 (1):
- CLDND1 (claudin domain containing 1)

Weak evidence from PAR-CLIP, PMID 21572407 (5):
- AKT1 (AKT serine/threonine kinase 1)
- EEF2 (eukaryotic translation elongation factor 2)
- RAB34 (RAB34, member RAS oncogene family)
- RSL1D1 (ribosomal L1 domain containing 1)
- SPTLC1 (serine palmitoyltransferase long chain base subunit 1)

Weak evidence from PAR-CLIP, PMID 22012620 (6):
- PEX5L (peroxisomal biogenesis factor 5 like)
- AVL9 (AVL9 cell migration associated)
- RBM47 (RNA binding motif protein 47)
- PATZ1 (POZ/BTB and AT hook containing zinc finger 1)
- IGF1R (insulin like growth factor 1 receptor)
- CYP20A1 (cytochrome P450 family 20 subfamily A member 1)

Weak evidence from PAR-CLIP, PMID 22100165 (5):
- LUZP1 (leucine zipper protein 1)
- POFUT1 (protein O-fucosyltransferase 1)
- C8A (complement C8 alpha chain)
- ZNRF2 (zinc and ring finger 2)
- IHH (Indian hedgehog signaling molecule)

Weak evidence from PAR-CLIP, PMID 22291592 (1):
- PRLR (prolactin receptor)

Weak evidence from PAR-CLIP, PMID 23446348 (5):
ARL5B, RTL8A, STEAP3, VPS37B, ZNF772

Weak evidence from PAR-CLIP, PMID 23592263 (6):
FOXQ1, ABCC6, PSMF1, SF3B3, CCND1, SMIM12

Weak evidence from PAR-CLIP, PMID 26701625 (7):
CLU, HLA-C, RBM20, AURKA, HMGA2, CASTOR2, PPP1R13L

Weak evidence from PAR-CLIP, PMID 27292025 (2):
LRRC32, PHB2
